Organism: Homo sapiens

Regulation collected from pathway and interaction resources:
ATM (Serine-protein kinase ATM) activates [this gene product] [SPIKE; PMID 20023648]
ATR (Serine/threonine-protein kinase ATR) activates [this gene product] [SPIKE; PMID 20023648]
BIRC6+RPS27A complex activates [this gene product] [SIGNOR; PMID 34199813]
BIRC6+UBA52 complex activates [this gene product] [SIGNOR; PMID 34199813]
BIRC6+UBB complex activates [this gene product] [SIGNOR; PMID 34199813]
BIRC6+UBC complex activates [this gene product] [SIGNOR; PMID 34199813]
PRKDC (DNA-dependent protein kinase catalytic subunit) activates [this gene product] [SPIKE; PMID 20023648]
RPS27A+UBE2A complex activates [this gene product] [SIGNOR; PMID 34199813]
RPS27A+UBE2B complex activates [this gene product] [SIGNOR; PMID 34199813]
RPS27A+UBE2C complex activates [this gene product] [SIGNOR; PMID 34199813]
RPS27A+UBE2D1 complex activates [this gene product] [SIGNOR; PMID 34199813]
RPS27A+UBE2D2 complex activates [this gene product] [SIGNOR; PMID 34199813]
RPS27A+UBE2D3 complex activates [this gene product] [SIGNOR; PMID 34199813]
RPS27A+UBE2D4 complex activates [this gene product] [SIGNOR; PMID 34199813]
RPS27A+UBE2E1 complex activates [this gene product] [SIGNOR; PMID 34199813]
RPS27A+UBE2E2 complex activates [this gene product] [SIGNOR; PMID 34199813]
RPS27A+UBE2E3 complex activates [this gene product] [SIGNOR; PMID 34199813]
RPS27A+UBE2G1 complex activates [this gene product] [SIGNOR; PMID 34199813]
RPS27A+UBE2G2 complex activates [this gene product] [SIGNOR; PMID 34199813]
RPS27A+UBE2H complex activates [this gene product] [SIGNOR; PMID 34199813]
RPS27A+UBE2I complex activates [this gene product] [SIGNOR; PMID 34199813]
RPS27A+UBE2J1 complex activates [this gene product] [SIGNOR; PMID 34199813]
RPS27A+UBE2J2 complex activates [this gene product] [SIGNOR; PMID 34199813]
RPS27A+UBE2K complex activates [this gene product] [SIGNOR; PMID 34199813]
RPS27A+UBE2L3 complex activates [this gene product] [SIGNOR; PMID 34199813]
RPS27A+UBE2L5 complex activates [this gene product] [SIGNOR; PMID 34199813]
RPS27A+UBE2L6 complex activates [this gene product] [SIGNOR; PMID 34199813]
RPS27A+UBE2M complex activates [this gene product] [SIGNOR; PMID 34199813]
RPS27A+UBE2N complex activates [this gene product] [SIGNOR; PMID 34199813]
RPS27A+UBE2NL complex activates [this gene product] [SIGNOR; PMID 34199813]
RPS27A+UBE2Q1 complex activates [this gene product] [SIGNOR; PMID 34199813]
RPS27A+UBE2Q2 complex activates [this gene product] [SIGNOR; PMID 34199813]
RPS27A+UBE2R2 complex activates [this gene product] [SIGNOR; PMID 34199813]
RPS27A+UBE2S complex activates [this gene product] [SIGNOR; PMID 34199813]
RPS27A+UBE2T complex activates [this gene product] [SIGNOR; PMID 34199813]
RPS27A+UBE2U complex activates [this gene product] [SIGNOR; PMID 34199813]
RPS27A+UBE2V1 complex activates [this gene product] [SIGNOR; PMID 34199813]
RPS27A+UBE2V2 complex activates [this gene product] [SIGNOR; PMID 34199813]
RPS27A+UBE2W complex activates [this gene product] [SIGNOR; PMID 34199813]
RPS27A+UBE2Z complex activates [this gene product] [SIGNOR; PMID 34199813]
UBA52+UBE2A complex activates [this gene product] [SIGNOR; PMID 34199813]
UBA52+UBE2B complex activates [this gene product] [SIGNOR; PMID 34199813]
UBA52+UBE2C complex activates [this gene product] [SIGNOR; PMID 34199813]
UBA52+UBE2D1 complex activates [this gene product] [SIGNOR; PMID 34199813]
UBA52+UBE2D2 complex activates [this gene product] [SIGNOR; PMID 34199813]
UBA52+UBE2D3 complex activates [this gene product] [SIGNOR; PMID 34199813]
UBA52+UBE2D4 complex activates [this gene product] [SIGNOR; PMID 34199813]
UBA52+UBE2E1 complex activates [this gene product] [SIGNOR; PMID 34199813]
UBA52+UBE2E2 complex activates [this gene product] [SIGNOR; PMID 34199813]
UBA52+UBE2E3 complex activates [this gene product] [SIGNOR; PMID 34199813]
UBA52+UBE2G1 complex activates [this gene product] [SIGNOR; PMID 34199813]
UBA52+UBE2G2 complex activates [this gene product] [SIGNOR; PMID 34199813]
UBA52+UBE2H complex activates [this gene product] [SIGNOR; PMID 34199813]
UBA52+UBE2I complex activates [this gene product] [SIGNOR; PMID 34199813]
UBA52+UBE2J1 complex activates [this gene product] [SIGNOR; PMID 34199813]
UBA52+UBE2J2 complex activates [this gene product] [SIGNOR; PMID 34199813]
UBA52+UBE2K complex activates [this gene product] [SIGNOR; PMID 34199813]
UBA52+UBE2L3 complex activates [this gene product] [SIGNOR; PMID 34199813]
UBA52+UBE2L5 complex activates [this gene product] [SIGNOR; PMID 34199813]
UBA52+UBE2L6 complex activates [this gene product] [SIGNOR; PMID 34199813]
UBA52+UBE2M complex activates [this gene product] [SIGNOR; PMID 34199813]
UBA52+UBE2N complex activates [this gene product] [SIGNOR; PMID 34199813]
UBA52+UBE2NL complex activates [this gene product] [SIGNOR; PMID 34199813]
UBA52+UBE2Q1 complex activates [this gene product] [SIGNOR; PMID 34199813]
UBA52+UBE2Q2 complex activates [this gene product] [SIGNOR; PMID 34199813]
UBA52+UBE2R2 complex activates [this gene product] [SIGNOR; PMID 34199813]
UBA52+UBE2S complex activates [this gene product] [SIGNOR; PMID 34199813]
UBA52+UBE2T complex activates [this gene product] [SIGNOR; PMID 34199813]
UBA52+UBE2U complex activates [this gene product] [SIGNOR; PMID 34199813]
UBA52+UBE2V1 complex activates [this gene product] [SIGNOR; PMID 34199813]
UBA52+UBE2V2 complex activates [this gene product] [SIGNOR; PMID 34199813]
UBA52+UBE2W complex activates [this gene product] [SIGNOR; PMID 34199813]
UBA52+UBE2Z complex activates [this gene product] [SIGNOR; PMID 34199813]
UBB+UBE2A complex activates [this gene product] [SIGNOR; PMID 34199813]
UBB+UBE2B complex activates [this gene product] [SIGNOR; PMID 34199813]
UBB+UBE2C complex activates [this gene product] [SIGNOR; PMID 34199813]
UBB+UBE2D1 complex activates [this gene product] [SIGNOR; PMID 34199813]
UBB+UBE2D2 complex activates [this gene product] [SIGNOR; PMID 34199813]
UBB+UBE2D3 complex activates [this gene product] [SIGNOR; PMID 34199813]
UBB+UBE2D4 complex activates [this gene product] [SIGNOR; PMID 34199813]
UBB+UBE2E1 complex activates [this gene product] [SIGNOR; PMID 34199813]
UBB+UBE2E2 complex activates [this gene product] [SIGNOR; PMID 34199813]
UBB+UBE2E3 complex activates [this gene product] [SIGNOR; PMID 34199813]
UBB+UBE2G1 complex activates [this gene product] [SIGNOR; PMID 34199813]
UBB+UBE2G2 complex activates [this gene product] [SIGNOR; PMID 34199813]
UBB+UBE2H complex activates [this gene product] [SIGNOR; PMID 34199813]
UBB+UBE2I complex activates [this gene product] [SIGNOR; PMID 34199813]
UBB+UBE2J1 complex activates [this gene product] [SIGNOR; PMID 34199813]
UBB+UBE2J2 complex activates [this gene product] [SIGNOR; PMID 34199813]
UBB+UBE2K complex activates [this gene product] [SIGNOR; PMID 34199813]
UBB+UBE2L3 complex activates [this gene product] [SIGNOR; PMID 34199813]
UBB+UBE2L5 complex activates [this gene product] [SIGNOR; PMID 34199813]
UBB+UBE2L6 complex activates [this gene product] [SIGNOR; PMID 34199813]
UBB+UBE2M complex activates [this gene product] [SIGNOR; PMID 34199813]
UBB+UBE2N complex activates [this gene product] [SIGNOR; PMID 34199813]
UBB+UBE2NL complex activates [this gene product] [SIGNOR; PMID 34199813]
UBB+UBE2Q1 complex activates [this gene product] [SIGNOR; PMID 34199813]
UBB+UBE2Q2 complex activates [this gene product] [SIGNOR; PMID 34199813]
UBB+UBE2R2 complex activates [this gene product] [SIGNOR; PMID 34199813]
UBB+UBE2S complex activates [this gene product] [SIGNOR; PMID 34199813]
UBB+UBE2T complex activates [this gene product] [SIGNOR; PMID 34199813]
UBB+UBE2U complex activates [this gene product] [SIGNOR; PMID 34199813]
UBB+UBE2V1 complex activates [this gene product] [SIGNOR; PMID 34199813]
UBB+UBE2V2 complex activates [this gene product] [SIGNOR; PMID 34199813]
UBB+UBE2W complex activates [this gene product] [SIGNOR; PMID 34199813]
UBB+UBE2Z complex activates [this gene product] [SIGNOR; PMID 34199813]
UBC+UBE2A complex activates [this gene product] [SIGNOR; PMID 34199813]
UBC+UBE2B complex activates [this gene product] [SIGNOR; PMID 34199813]
UBC+UBE2C complex activates [this gene product] [SIGNOR; PMID 34199813]
UBC+UBE2D1 complex activates [this gene product] [SIGNOR; PMID 34199813]
UBC+UBE2D2 complex activates [this gene product] [SIGNOR; PMID 34199813]
UBC+UBE2D3 complex activates [this gene product] [SIGNOR; PMID 34199813]
UBC+UBE2D4 complex activates [this gene product] [SIGNOR; PMID 34199813]
UBC+UBE2E1 complex activates [this gene product] [SIGNOR; PMID 34199813]
UBC+UBE2E2 complex activates [this gene product] [SIGNOR; PMID 34199813]
UBC+UBE2E3 complex activates [this gene product] [SIGNOR; PMID 34199813]
UBC+UBE2G1 complex activates [this gene product] [SIGNOR; PMID 34199813]
UBC+UBE2G2 complex activates [this gene product] [SIGNOR; PMID 34199813]
UBC+UBE2H complex activates [this gene product] [SIGNOR; PMID 34199813]
UBC+UBE2I complex activates [this gene product] [SIGNOR; PMID 34199813]
UBC+UBE2J1 complex activates [this gene product] [SIGNOR; PMID 34199813]
UBC+UBE2J2 complex activates [this gene product] [SIGNOR; PMID 34199813]
UBC+UBE2K complex activates [this gene product] [SIGNOR; PMID 34199813]
UBC+UBE2L3 complex activates [this gene product] [SIGNOR; PMID 34199813]
UBC+UBE2L5 complex activates [this gene product] [SIGNOR; PMID 34199813]
UBC+UBE2L6 complex activates [this gene product] [SIGNOR; PMID 34199813]
UBC+UBE2M complex activates [this gene product] [SIGNOR; PMID 34199813]
UBC+UBE2N complex activates [this gene product] [SIGNOR; PMID 34199813]
UBC+UBE2NL complex activates [this gene product] [SIGNOR; PMID 34199813]
UBC+UBE2Q1 complex activates [this gene product] [SIGNOR; PMID 34199813]
UBC+UBE2Q2 complex activates [this gene product] [SIGNOR; PMID 34199813]
UBC+UBE2R2 complex activates [this gene product] [SIGNOR; PMID 34199813]
UBC+UBE2S complex activates [this gene product] [SIGNOR; PMID 34199813]
UBC+UBE2T complex activates [this gene product] [SIGNOR; PMID 34199813]
UBC+UBE2U complex activates [this gene product] [SIGNOR; PMID 34199813]
UBC+UBE2V1 complex activates [this gene product] [SIGNOR; PMID 34199813]
UBC+UBE2V2 complex activates [this gene product] [SIGNOR; PMID 34199813]
UBC+UBE2W complex activates [this gene product] [SIGNOR; PMID 34199813]
UBC+UBE2Z complex activates [this gene product] [SIGNOR; PMID 34199813]
Signalling regulators without a cited paper, each activates [this gene product]: CDC14B [Wang]
AR (Androgen receptor) regulates transcription of [this gene product] [HTRIdb; PMID 20610535]
E2F4 (Transcription factor E2F4) regulates transcription of [this gene product] [HTRIdb; PMID 17531812]
FOXP3 (Forkhead box protein P3) regulates transcription of [this gene product] [HTRIdb; PMID 20554955]
HLTF (DNA-dependent ATPase/E3 ubiquitin-protein ligase HLTF) regulates transcription of [this gene product] [TRRUST; PMID 22234890]
LEF1 (Lymphoid enhancer-binding factor 1) induces transcription of [this gene product] [TRRUST, DoRothEA confidence D; PMID 22234890]
MITF (Microphthalmia-associated transcription factor) induces transcription of [this gene product] [PAZAR, TRRUST, DoRothEA confidence A; PMID 22234890]
Small molecules without a cited paper, each acts on [this gene product]: 9915743 [CancerDrugsDB]
Binding partners, no direction known: CDC42 [SPIKE; PMID 20936779]; DBNL [HINT, IntAct, SPIKE; PMID 17353931, 33961781]; DISC1 [HINT, SPIKE; PMID 33961781, 17145710]

Intercellular roles and location: intracellular

Target: HERC2
Identifier: O95714
Protein name: E3 ubiquitin-protein ligase HERC2